(R)-pantothenate biosynthesis in Bartonella henselae (strain ATCC 49882 / DSM 28221 / CCUG 30454 / Houston 1) (Rochalimaea henselae)

Class: Cofactor biosynthesis

Sub-pathway: (R)-pantoate from 3-methyl-2-oxobutanoate
Step 1 of 2: 3-methyl-2-oxobutanoate hydroxymethyltransferase, gene panB (BH05130), UniProt Q6G5H3, EC 2.1.2.11
  (6R)-5,10-methylene-5,6,7,8-tetrahydrofolate + 3-methyl-2-oxobutanoate + H2O = 2-dehydropantoate + (6S)-5,6,7,8-tetrahydrofolate [RHEA:11824]
  Cofactors: Mg(2+)
  Location: Cytoplasm
  Function: Catalyzes the reversible reaction in which hydroxymethyl group from 5,10-methylenetetrahydrofolate is transferred onto alpha-ketoisovalerate to form ketopantoate.
  Evidence for the pathway: by sequence model

Sub-pathway: (R)-pantothenate from (R)-pantoate and beta-alanine
Step 1 of 1: Pantothenate synthetase, gene panC (BH05120), UniProt Q6G456, EC 6.3.2.1
  (R)-pantoate + beta-alanine + ATP = (R)-pantothenate + AMP + diphosphate + H(+) [RHEA:10912]
  Location: Cytoplasm
  Function: Catalyzes the condensation of pantoate with beta-alanine in an ATP-dependent reaction via a pantoyl-adenylate intermediate.
  Evidence for the pathway: by sequence model
